Category: transmembrane (part 2 of 2)
Organism: Homo sapiens
Source: OmniPath, locational category of intercellular communication

Members (6628):
- NIM1K, NINJ1, NINJ2, NIPA1, NIPA2, NIPAL1, NIPAL2, NIPAL3, NIPAL4, NKAIN1, NKAIN2, NKAIN3, NKAIN4, NKG7, NKPD1, NKX2-3, NLGN1, NLGN2, NLGN3, NLGN4X, NLGN4Y, NLRP1, NLRP6, NLRX1, NMBR, NME5, NMES1, NMUR1, NMUR2, NNAT, NNT, NOC2L, NOC4L, NOL11, NOL6, NOMO1, NOMO2, NOMO3, NOTCH1, NOTCH2, NOTCH3, NOTCH4, NOX1, NOX3, NOX4, NOX5, NPBWR1, NPBWR2, NPC1, NPC1L1
- NPDC1, NPEPPS, NPFFR1, NPFFR2, NPHP1, NPHS1, NPHS2, NPIPA1, NPIPA2, NPIPA3, NPIPA5, NPIPA7, NPIPA8, NPIPB11, NPIPB12, NPIPB13, NPIPB15, NPIPB3, NPIPB4, NPIPB5, NPIPB6, NPIPB8, NPIPB9, NPR1, NPR2, NPR3, NPSR1, NPTN, NPTXR, NPY, NPY1R, NPY2R, NPY4R, NPY4R2, NPY5R, NPY6R, NR0B1, NR3C1, NR4A1, NRAC, NRCAM, NRG1, NRG2, NRG3, NRG4, NRM, NRN1, NRN1L, NRP1, NRP2
- NRROS, NRSN1, NRSN2, NRXN1, NRXN2, NRXN3, NSDHL, NSG1, NSG2, NSMCE3, NT5C3A, NT5E, NTRK1, NTRK2, NTRK3, NTSR1, NTSR2, NUAK2, NUDT8, NUP188, NUP205, NUP210, NUP210L, NUP214, NUP93, NUS1, NXF5, NXPE1, NXPE2, NYNRIN, NYX, OCA2, OCIAD1, OCIAD2, OCLN, OCSTAMP, ODAD1, ODF4, ODR4, OGFOD3, OLAH, OLR1, OMA1, OMG, OPA1, OPA3, OPALIN, OPCML, OPN1LW, OPN1MW
- OPN1MW2, OPN1MW3, OPN1SW, OPN3, OPN4, OPN5, OPRD1, OPRK1, OPRL1, OPRM1, OR10A2, OR10A3, OR10A4, OR10A5, OR10A6, OR10A7, OR10AC1, OR10AD1, OR10AG1, OR10C1, OR10D3, OR10D4P, OR10G2, OR10G3, OR10G4, OR10G6, OR10G7, OR10G8, OR10G9, OR10H1, OR10H2, OR10H3, OR10H4, OR10H5, OR10J1, OR10J3, OR10J4, OR10J5, OR10J6P, OR10K1, OR10K2, OR10P1, OR10Q1, OR10R2, OR10S1, OR10T2, OR10V1, OR10W1, OR10X1, OR10Z1
- OR11A1, OR11G2, OR11H1, OR11H12, OR11H2, OR11H4, OR11H6, OR11H7, OR11L1, OR12D1, OR12D2, OR12D3, OR13A1, OR13C2, OR13C3, OR13C4, OR13C5, OR13C6P, OR13C7, OR13C8, OR13C9, OR13D1, OR13F1, OR13G1, OR13H1, OR13J1, OR14A16, OR14A2, OR14C36, OR14I1, OR14J1, OR14K1, OR14L1, OR1A1, OR1A2, OR1B1, OR1C1, OR1D2, OR1D4, OR1D5, OR1E1, OR1E2, OR1E3, OR1F1, OR1F12P, OR1F2P, OR1G1, OR1I1, OR1J1, OR1J2
- OR1J4, OR1K1, OR1L1, OR1L3, OR1L4, OR1L6, OR1L8, OR1M1, OR1N1, OR1N2, OR1P1, OR1Q1, OR1S1, OR1S2, OR2A1, OR2A12, OR2A14, OR2A2, OR2A25, OR2A4, OR2A5, OR2A7, OR2AE1, OR2AG1, OR2AG2, OR2AJ1, OR2AK2, OR2AP1, OR2AT4, OR2B11, OR2B2, OR2B3, OR2B6, OR2B8, OR2C1, OR2C3, OR2D2, OR2D3, OR2F1, OR2F2, OR2G2, OR2G3, OR2G6, OR2H1, OR2H2, OR2I1, OR2J1, OR2J2, OR2J3, OR2K2
- OR2L13, OR2L2, OR2L3, OR2L5, OR2L8, OR2M2, OR2M3, OR2M4, OR2M5, OR2M7, OR2S2, OR2T1, OR2T10, OR2T11, OR2T12, OR2T2, OR2T27, OR2T29, OR2T3, OR2T33, OR2T34, OR2T35, OR2T4, OR2T5, OR2T6, OR2T7, OR2T8, OR2V1, OR2V2, OR2W1, OR2W3, OR2W5P, OR2W6P, OR2Y1, OR2Z1, OR3A1, OR3A2, OR3A3, OR3A4P, OR4A15, OR4A16, OR4A47, OR4A4P, OR4A5, OR4A8, OR4B1, OR4C11, OR4C12, OR4C13, OR4C15
- OR4C16, OR4C3, OR4C45, OR4C46, OR4C5, OR4C6, OR4D1, OR4D10, OR4D11, OR4D2, OR4D5, OR4D6, OR4D9, OR4E1, OR4E2, OR4F15, OR4F17, OR4F21, OR4F3, OR4F4, OR4F5, OR4F6, OR4K1, OR4K13, OR4K14, OR4K15, OR4K17, OR4K2, OR4K3, OR4K5, OR4L1, OR4M1, OR4M2, OR4M2B, OR4N2, OR4N4, OR4N4C, OR4N5, OR4P4, OR4Q2, OR4Q3, OR4S1, OR4S2, OR4X1, OR4X2, OR51A2, OR51A4, OR51A7, OR51B2, OR51B4
- OR51B5, OR51B6, OR51C1, OR51D1, OR51E1, OR51E2, OR51F1, OR51F2, OR51G1, OR51G2, OR51H1, OR51I1, OR51I2, OR51J1, OR51L1, OR51M1, OR51Q1, OR51S1, OR51T1, OR51V1, OR52A1, OR52A4P, OR52A5, OR52B2, OR52B4, OR52B6, OR52D1, OR52E1, OR52E2, OR52E4, OR52E5, OR52E6, OR52E8, OR52H1, OR52I1, OR52I2, OR52J3, OR52K1, OR52K2, OR52L1, OR52L2P, OR52M1, OR52N1, OR52N2, OR52N4, OR52N5, OR52P1, OR52R1, OR52W1, OR52Z1P
- OR56A1, OR56A3, OR56A4, OR56A5, OR56B1, OR56B2, OR56B4, OR5A1, OR5A2, OR5AC1, OR5AC2, OR5AK2, OR5AK3P, OR5AL1, OR5AN1, OR5AP2, OR5AR1, OR5AS1, OR5AU1, OR5B12, OR5B17, OR5B2, OR5B21, OR5B3, OR5BS1, OR5C1, OR5D13, OR5D14, OR5D16, OR5D18, OR5F1, OR5G3, OR5H1, OR5H14, OR5H15, OR5H2, OR5H6, OR5H8, OR5I1, OR5J2, OR5K1, OR5K2, OR5K3, OR5K4, OR5L1, OR5L2, OR5M1, OR5M10, OR5M11, OR5M3
- OR5M8, OR5M9, OR5P2, OR5P3, OR5T1, OR5T2, OR5T3, OR5V1, OR5W2, OR6A2, OR6B1, OR6B2, OR6B3, OR6C1, OR6C2, OR6C3, OR6C4, OR6C6, OR6C65, OR6C68, OR6C70, OR6C74, OR6C75, OR6C76, OR6F1, OR6J1, OR6K2, OR6K3, OR6K6, OR6M1, OR6N1, OR6N2, OR6P1, OR6Q1, OR6S1, OR6T1, OR6V1, OR6X1, OR6Y1, OR7A10, OR7A17, OR7A2P, OR7A5, OR7C1, OR7C2, OR7D2, OR7D4, OR7E24, OR7G1, OR7G2
- OR7G3, OR8A1, OR8B12, OR8B2, OR8B3, OR8B4, OR8B8, OR8D1, OR8D2, OR8D4, OR8G1, OR8G2P, OR8G3, OR8G5, OR8H1, OR8H2, OR8H3, OR8I2, OR8J1, OR8J2, OR8J3, OR8K1, OR8K3, OR8K5, OR8S1, OR8U1, OR8U3, OR8U8, OR8U9, OR9A1P, OR9A2, OR9A4, OR9G1, OR9G4, OR9G9, OR9H1, OR9I1, OR9K2, OR9Q1, OR9Q2, ORAI1, ORAI2, ORAI3, ORC2, ORC5, ORMDL1, ORMDL2, ORMDL3, OSBPL5, OSBPL8
- OSBPL9, OSCAR, OSMR, OST4, OSTC, OSTM1, OTOA, OTOF, OTOP1, OTOP2, OTOP3, OTULINL, OXA1L, OXER1, OXGR1, OXSM, OXTR, P2RX1, P2RX2, P2RX3, P2RX4, P2RX5, P2RX6, P2RX7, P2RY1, P2RY10, P2RY11, P2RY12, P2RY13, P2RY14, P2RY2, P2RY4, P2RY6, P2RY8, P4HTM, PABIR3, PACC1, PAG1, PAK4, PAM, PANK1, PANK2, PANX1, PANX2, PANX3, PAOX, PAPOLA, PAPOLB, PAPOLG, PAPPA-AS1
- PAPPA2, PAQR3, PAQR4, PAQR5, PAQR6, PAQR7, PAQR8, PAQR9, PARL, PARM1, PARP16, PARP8, PARVA, PARVB, PATE1, PATE4, PAX8, PBOV1, PBXIP1, PCDH1, PCDH10, PCDH11X, PCDH11Y, PCDH12, PCDH15, PCDH17, PCDH18, PCDH19, PCDH20, PCDH7, PCDH8, PCDH9, PCDHA1, PCDHA10, PCDHA11, PCDHA12, PCDHA13, PCDHA2, PCDHA3, PCDHA4, PCDHA5, PCDHA6, PCDHA7, PCDHA8, PCDHA9, PCDHAC1, PCDHAC2, PCDHB1, PCDHB10, PCDHB11
- PCDHB12, PCDHB13, PCDHB14, PCDHB15, PCDHB16, PCDHB18P, PCDHB2, PCDHB3, PCDHB4, PCDHB5, PCDHB6, PCDHB7, PCDHB8, PCDHB9, PCDHGA1, PCDHGA10, PCDHGA11, PCDHGA12, PCDHGA2, PCDHGA3, PCDHGA4, PCDHGA5, PCDHGA6, PCDHGA7, PCDHGA8, PCDHGA9, PCDHGB1, PCDHGB2, PCDHGB3, PCDHGB4, PCDHGB5, PCDHGB6, PCDHGB7, PCDHGC3, PCDHGC4, PCDHGC5, PCGF2, PCNX1, PCNX2, PCNX3, PCNX4, PCSK4, PCSK5, PCSK7, PDCD1, PDCD11, PDCD1LG2, PDE10A, PDE3A, PDE3B
- PDE6C, PDGFC, PDGFRA, PDGFRB, PDGFRL, PDPN, PDSS1, PDZD8, PDZK1IP1, PEAK3, PEAR1, PECAM1, PEDS1, PEMT, PERM1, PERP, PET100, PEX10, PEX11A, PEX11B, PEX11G, PEX12, PEX13, PEX14, PEX16, PEX2, PEX26, PEX3, PFKL, PGAM5, PGAP1, PGAP2, PGAP3, PGAP4, PGAP6, PGBD1, PGBD2, PGBD3, PGBD4, PGBD5, PGR, PGRMC1, PGRMC2, PHB2, PHC3, PHETA1, PHEX, PHF6, PHKG1, PHKG2
- PHTF1, PHTF2, PI16, PI4KA, PIANP, PIEZO1, PIEZO2, PIGA, PIGB, PIGBOS1, PIGC, PIGF, PIGG, PIGH, PIGK, PIGL, PIGM, PIGN, PIGO, PIGP, PIGQ, PIGR, PIGS, PIGT, PIGU, PIGV, PIGW, PIGX, PIGY, PIGZ, PIK3CD, PIK3CG, PIK3IP1, PILRA, PILRB, PINK1, PIP4P1, PIP4P2, PIRT, PISD, PKD1, PKD1L1, PKD1L1-AS1, PKD1L2, PKD1L3, PKD2, PKD2L1, PKD2L2, PKDREJ, PKHD1
- PKHD1L1, PKMYT1, PKP3, PLA2G15, PLA2G2F, PLA2G4C, PLA2G6, PLA2R1, PLAAT1, PLAAT2, PLAAT3, PLAAT4, PLAT, PLAUR, PLB1, PLBD2, PLD3, PLD4, PLD5, PLD6, PLEC, PLEKHB1, PLEKHB2, PLEKHH1, PLEKHH2, PLGRKT, PLLP, PLN, PLP1, PLP2, PLPP1, PLPP2, PLPP3, PLPP4, PLPP5, PLPP6, PLPP7, PLPPR1, PLPPR2, PLPPR3, PLPPR4, PLPPR5, PLSCR1, PLSCR2, PLSCR3, PLSCR4, PLVAP, PLXDC1, PLXDC2, PLXNA1
- PLXNA2, PLXNA3, PLXNA4, PLXNB1, PLXNB2, PLXNB3, PLXNC1, PLXND1, PM20D1, PMEL, PMEPA1, PMIS2, PMP22, PNISR, PNKD, PNLDC1, PNMA8A, PNPLA2, PNPLA3, PNPLA5, PNPLA6, PNPLA7, PNPLA8, PODXL, PODXL2, POLE3, POLL, POLR1A, POLR1E, POM121, POM121C, POMGNT1, POMGNT2, POMK, POMT1, POMT2, PON3, POPDC1, POPDC2, POPDC3, POR, PORCN, POTEB2, POTEB3, POTEC, POTED, POTEE, POTEF, POTEG, POTEH
- POTEI, POTEJ, POTEM, PPAN, PPARG, PPIB, PPM1F, PPM1J, PPM1L, PPP1R3A, PPP1R3F, PPP4R3A, PPP4R3B, PPP6R1, PRAF2, PREB, PRF1, PRIMA1, PRLHR, PRLR, PRND, PRNP, PROCR, PRODH2, PROKR1, PROKR2, PROM1, PROM2, PRPH2, PRR14L, PRR23E, PRR7, PRRG1, PRRG2, PRRG3, PRRG4, PRRT1, PRRT1B, PRRT2, PRRT3, PRRT4, PRSS36, PRSS38, PRSS45P, PRSS8, PRTG, PRUNE2, PRXL2A, PSCA, PSD2
- PSEN1, PSEN2, PSENEN, PSKH1, PSKH2, PSMA8, PSMD1, PSMD2, PSMD7, PSME4, PTAFR, PTCH1, PTCH2, PTCHD1, PTCHD3, PTCHD4, PTCRA, PTDSS1, PTDSS2, PTGDR, PTGDR2, PTGER1, PTGER2, PTGER3, PTGER4, PTGES, PTGES2, PTGFR, PTGFRN, PTGIR, PTGIS, PTGS1, PTH1R, PTH2R, PTK7, PTPMT1, PTPN1, PTPN14, PTPN2, PTPN21, PTPN5, PTPN6, PTPRA, PTPRB, PTPRC, PTPRCAP, PTPRD, PTPRE, PTPRF, PTPRG
- PTPRH, PTPRJ, PTPRK, PTPRM, PTPRN, PTPRN2, PTPRO, PTPRQ, PTPRR, PTPRS, PTPRT, PTPRU, PTPRZ1, PTRH2, PTTG1IP, PTTG1IP2, PVR, PVRIG, PXMP2, PXMP4, PXT1, PXYLP1, QPCTL, QRFP, QRFPR, QSOX1, QSOX2, RAB5IF, RABAC1, RABGAP1, RABGAP1L, RADIL, RADX, RAET1E, RAET1G, RAET1L, RALGAPA1, RALGAPA2, RALGPS1, RALGPS2, RAMP1, RAMP2, RAMP3, RAPGEF3, RAPGEF4, RARRES1, RASA2, RASA3, RASA4, RASA4B
- RASAL1, RASGRP4, RASIP1, RB1, RBM4, RBM41, RBM4B, RCE1, RDH10, RDH11, RDH12, RDH16, RDH5, RDH8, RDM1, REC8, RECK, RECQL4, RECQL5, REDIC1, REELD1, REEP1, REEP2, REEP3, REEP4, REEP5, REEP6, RELCH, RELL1, RELL2, RELT, RER1, RET, RETREG1, RETREG2, RETREG3, RETSAT, RFNG, RFT1, RGMA, RGMB, RGR, RGS12, RGS9BP, RGSL1, RHAG, RHBDD1, RHBDD2, RHBDD3, RHBDF1
- RHBDF2, RHBDL1, RHBDL2, RHBDL3, RHBG, RHCE, RHCG, RHD, RHEX, RHO, RHOT1, RHOT2, RHOXF2, RHOXF2B, RIC1, RIC3, RIF1, RMDN2, RMDN3, RMND1, RMND5A, RNASEK, RNASEL, RNF103, RNF112, RNF121, RNF122, RNF123, RNF128, RNF13, RNF130, RNF133, RNF139, RNF144A, RNF144B, RNF145, RNF148, RNF149, RNF150, RNF152, RNF167, RNF170, RNF175, RNF180, RNF182, RNF183, RNF185, RNF186, RNF19A, RNF19B
- RNF213, RNF215, RNF217, RNF222, RNF223, RNF225, RNF228, RNF24, RNF26, RNF32-DT, RNF43, RNF5, RNFT1, RNFT2, ROBO1, ROBO2, ROBO3, ROBO4, ROM1, ROMO1, ROR1, ROR2, RORB, ROS1, RPAP1, RPAP2, RPGR, RPL14, RPL6, RPN1, RPN2, RPP38-DT, RPRM, RPRML, RPS6KA2, RPS6KA4, RPTOR, RRBP1, RRH, RRM2, RRM2B, RRP12, RSAD2, RSPO3, RTL1, RTN1, RTN2, RTN3, RTN4, RTN4R
- RTN4RL1, RTP1, RTP2, RTP3, RTP4, RTP5, RUNX2, RUSC2, RUSF1, RXFP1, RXFP2, RXFP3, RXFP4, RXYLT1, RYK, RYR1, RYR2, RYR3, S100A10, S1PR1, S1PR2, S1PR3, S1PR4, S1PR5, SACM1L, SALL2, SAMD8, SAMM50, SARAF, SAYSD1, SBK2, SBNO2, SC5D, SCAI, SCAMP1, SCAMP2, SCAMP3, SCAMP4, SCAMP5, SCAP, SCAPER, SCARA3, SCARA5, SCARB1, SCARB2, SCARF1, SCARF2, SCART1, SCCPDH, SCD
- SCD5, SCFD2, SCIMP, SCN10A, SCN11A, SCN1A, SCN1B, SCN2A, SCN2B, SCN3A, SCN3B, SCN4A, SCN4B, SCN5A, SCN7A, SCN8A, SCN9A, SCNN1A, SCNN1B, SCNN1D, SCNN1G, SCO1, SCO2, SCTR, SCYL3, SDAD1, SDC1, SDC2, SDC3, SDC4, SDCBP, SDCBP2, SDHC, SDHD, SDIM1, SDK1, SDK2, SDR16C5, SDR42E1, SDR42E2, SDR9C7, SEC11A, SEC11B, SEC11C, SEC22A, SEC22B, SEC22C, SEC24A, SEC24B, SEC61A1
- SEC61A2, SEC61B, SEC61G, SEC62, SEC63, SECTM1, SEL1L, SEL1L2, SEL1L3, SELE, SELENOH, SELENOI, SELENOK, SELENON, SELENOS, SELENOT, SELENOW, SELL, SELP, SELPLG, SEMA3D, SEMA4A, SEMA4B, SEMA4C, SEMA4D, SEMA4F, SEMA4G, SEMA5A, SEMA5B, SEMA6A, SEMA6B, SEMA6C, SEMA6D, SEMA7A, SENP1, SENP5, SEPHS1, SEPSECS, SEPTIN4, SERAC1, SERF1A, SERINC1, SERINC2, SERINC3, SERINC4, SERINC5, SERP1, SERP2, SERPINA1, SERPINA10
- SERPINA13P, SERPINA3, SERPINA4, SERPINA6, SERPINA7, SERPINA9, SERPINB10, SERPINB12, SERPINB13, SERPINB2, SERPINB3, SERPINB4, SERPINB5, SERPINB7, SERPIND1, SERPINH1, SERTM1, SERTM2, SETBP1, SEZ6, SEZ6L, SEZ6L2, SF3B1, SFI1, SFT2D1, SFT2D2, SFT2D3, SFTPC, SFXN1, SFXN2, SFXN3, SFXN4, SFXN5, SGCA, SGCB, SGCD, SGCE, SGCG, SGCZ, SGMS1, SGMS2, SGPL1, SGPP1, SGPP2, SGSM3, SH3BP1, SH3TC1, SH3TC2, SHH, SHISA2
- SHISA3, SHISA4, SHISA5, SHISA6, SHISA7, SHISA8, SHISA9, SHISAL1, SHISAL2A, SHISAL2B, SHLD2, SI, SIDT1, SIDT2, SIGIRR, SIGLEC1, SIGLEC10, SIGLEC11, SIGLEC12, SIGLEC14, SIGLEC15, SIGLEC16, SIGLEC5, SIGLEC6, SIGLEC7, SIGLEC8, SIGLEC9, SIGLECL1, SIGMAR1, SIK1, SIK2, SIL1, SIRPA, SIRPB1, SIRPB2, SIRPD, SIRPG, SIT1, SKIC3, SKIL, SLAMF1, SLAMF6, SLAMF7, SLAMF8, SLAMF9, SLC10A1, SLC10A2, SLC10A3, SLC10A4, SLC10A5
- SLC10A6, SLC10A7, SLC11A1, SLC11A2, SLC12A1, SLC12A2, SLC12A3, SLC12A4, SLC12A5, SLC12A6, SLC12A7, SLC12A8, SLC12A9, SLC13A1, SLC13A2, SLC13A3, SLC13A4, SLC13A5, SLC14A1, SLC14A2, SLC15A1, SLC15A2, SLC15A3, SLC15A4, SLC15A5, SLC16A1, SLC16A10, SLC16A11, SLC16A12, SLC16A13, SLC16A14, SLC16A2, SLC16A3, SLC16A4, SLC16A5, SLC16A6, SLC16A7, SLC16A8, SLC16A9, SLC17A1, SLC17A2, SLC17A3, SLC17A4, SLC17A5, SLC17A6, SLC17A7, SLC17A8, SLC17A9, SLC18A1, SLC18A2
- SLC18A3, SLC18B1, SLC19A1, SLC19A2, SLC19A3, SLC1A1, SLC1A2, SLC1A3, SLC1A4, SLC1A5, SLC1A6, SLC1A7, SLC20A1, SLC20A2, SLC22A1, SLC22A10, SLC22A11, SLC22A12, SLC22A13, SLC22A14, SLC22A15, SLC22A16, SLC22A17, SLC22A2, SLC22A20P, SLC22A23, SLC22A24, SLC22A25, SLC22A3, SLC22A31, SLC22A4, SLC22A5, SLC22A6, SLC22A7, SLC22A8, SLC22A9, SLC23A1, SLC23A2, SLC23A3, SLC24A1, SLC24A2, SLC24A3, SLC24A4, SLC24A5, SLC25A1, SLC25A10, SLC25A11, SLC25A12, SLC25A13, SLC25A14
- SLC25A15, SLC25A16, SLC25A17, SLC25A18, SLC25A19, SLC25A2, SLC25A20, SLC25A21, SLC25A22, SLC25A23, SLC25A24, SLC25A25, SLC25A26, SLC25A27, SLC25A28, SLC25A29, SLC25A3, SLC25A30, SLC25A31, SLC25A32, SLC25A33, SLC25A34, SLC25A35, SLC25A36, SLC25A37, SLC25A38, SLC25A39, SLC25A4, SLC25A40, SLC25A41, SLC25A42, SLC25A43, SLC25A44, SLC25A45, SLC25A46, SLC25A47, SLC25A48, SLC25A5, SLC25A51, SLC25A52, SLC25A53, SLC25A6, SLC26A1, SLC26A10P, SLC26A11, SLC26A2, SLC26A3, SLC26A4, SLC26A5, SLC26A6
- SLC26A7, SLC26A8, SLC26A9, SLC27A1, SLC27A2, SLC27A3, SLC27A4, SLC27A5, SLC27A6, SLC28A1, SLC28A2, SLC28A3, SLC29A1, SLC29A2, SLC29A3, SLC29A4, SLC2A1, SLC2A10, SLC2A11, SLC2A12, SLC2A13, SLC2A14, SLC2A2, SLC2A3, SLC2A4, SLC2A5, SLC2A6, SLC2A7, SLC2A8, SLC2A9, SLC30A1, SLC30A10, SLC30A2, SLC30A3, SLC30A4, SLC30A5, SLC30A6, SLC30A7, SLC30A8, SLC30A9, SLC31A1, SLC31A2, SLC32A1, SLC33A1, SLC34A1, SLC34A2, SLC34A3, SLC35A1, SLC35A2, SLC35A3
- SLC35A4, SLC35A5, SLC35B1, SLC35B2, SLC35B3, SLC35B4, SLC35C1, SLC35C2, SLC35D1, SLC35D2, SLC35D3, SLC35E1, SLC35E2A, SLC35E2B, SLC35E3, SLC35E4, SLC35F1, SLC35F2, SLC35F3, SLC35F4, SLC35F5, SLC35F6, SLC35G1, SLC35G2, SLC35G3, SLC35G4, SLC35G5, SLC35G6, SLC36A1, SLC36A2, SLC36A3, SLC36A4, SLC37A1, SLC37A2, SLC37A3, SLC37A4, SLC38A1, SLC38A10, SLC38A11, SLC38A2, SLC38A3, SLC38A4, SLC38A5, SLC38A6, SLC38A7, SLC38A8, SLC38A9, SLC39A1, SLC39A10, SLC39A11
- SLC39A12, SLC39A13, SLC39A14, SLC39A2, SLC39A3, SLC39A4, SLC39A5, SLC39A6, SLC39A7, SLC39A8, SLC39A9, SLC3A1, SLC3A2, SLC40A1, SLC41A1, SLC41A2, SLC41A3, SLC43A1, SLC43A2, SLC43A3, SLC44A1, SLC44A2, SLC44A3, SLC44A4, SLC44A5, SLC45A1, SLC45A2, SLC45A3, SLC45A4, SLC46A1, SLC46A2, SLC46A3, SLC47A1, SLC47A2, SLC48A1, SLC49A3, SLC49A4, SLC4A1, SLC4A10, SLC4A11, SLC4A2, SLC4A3, SLC4A4, SLC4A5, SLC4A7, SLC4A8, SLC4A9, SLC50A1, SLC51A, SLC51B
- SLC52A1, SLC52A2, SLC52A3, SLC5A1, SLC5A10, SLC5A11, SLC5A12, SLC5A2, SLC5A3, SLC5A4, SLC5A5, SLC5A6, SLC5A7, SLC5A8, SLC5A9, SLC66A1, SLC66A1LP, SLC66A2, SLC66A3, SLC67A1, SLC6A1, SLC6A11, SLC6A12, SLC6A13, SLC6A14, SLC6A15, SLC6A16, SLC6A17, SLC6A18, SLC6A19, SLC6A2, SLC6A20, SLC6A3, SLC6A4, SLC6A5, SLC6A6, SLC6A7, SLC6A8, SLC6A9, SLC7A1, SLC7A10, SLC7A11, SLC7A13, SLC7A14, SLC7A2, SLC7A3, SLC7A4, SLC7A5, SLC7A5P1, SLC7A5P2
- SLC7A6, SLC7A7, SLC7A8, SLC7A9, SLC8A1, SLC8A2, SLC8A3, SLC8B1, SLC9A1, SLC9A2, SLC9A3, SLC9A4, SLC9A5, SLC9A6, SLC9A7, SLC9A8, SLC9A9, SLC9B1, SLC9B1P1, SLC9B2, SLC9C1, SLC9C2, SLCO1A2, SLCO1B1, SLCO1B3, SLCO1B3-SLCO1B7, SLCO1B7, SLCO1C1, SLCO2A1, SLCO2B1, SLCO3A1, SLCO4A1, SLCO4C1, SLCO5A1, SLCO6A1, SLF1, SLFN12L, SLITRK1, SLITRK2, SLITRK3, SLITRK4, SLITRK5, SLITRK6, SLMAP, SLN, SLURP1, SLURP2, SMAGP, SMARCAD1, SMCO1
- SMCO2, SMCO3, SMCO4, SMDT1, SMG5, SMG8, SMG9, SMIM1, SMIM10, SMIM11, SMIM12, SMIM13, SMIM14, SMIM15, SMIM17, SMIM18, SMIM19, SMIM2, SMIM20, SMIM21, SMIM22, SMIM23, SMIM24, SMIM26, SMIM27, SMIM28, SMIM29, SMIM3, SMIM30, SMIM31, SMIM32, SMIM33, SMIM34, SMIM35, SMIM36, SMIM38, SMIM39, SMIM40, SMIM41, SMIM42, SMIM43, SMIM44, SMIM45, SMIM46, SMIM47, SMIM5, SMIM7, SMIM8, SMIM9, SMLR1
- SMO, SMOX, SMPD1, SMPD2, SMPD3, SMPD4, SMPDL3B, SMYD4, SNAPC4, SNHG28, SNN, SNORC, SNPH, SNRK, SNTN, SNX1, SNX13, SNX14, SNX19, SNX6, SOAT1, SOAT2, SOCS4, SOCS5, SON, SORCS1, SORCS2, SORCS3, SORL1, SORT1, SOSTDC1, SOX1, SP9, SPAAR, SPACA1, SPACA3, SPACA6, SPACDR, SPAG4, SPAG9, SPAM1, SPAST, SPATA17, SPATA2, SPATA25, SPATA31A1, SPATA31A3, SPATA31A5, SPATA31A6, SPATA31A7
- SPATA31C1, SPATA31C2, SPATA31D1, SPATA31D3, SPATA31D4, SPATA31E1, SPATA31F1, SPATA31F3, SPATA31J1, SPATA9, SPCS1, SPCS2, SPCS3, SPDYE11, SPEM1, SPEM2, SPEM3, SPG11, SPG7, SPHK1, SPHK2, SPINT1, SPINT2, SPN, SPNS1, SPNS2, SPNS3, SPO16, SPPL2A, SPPL2B, SPPL2C, SPPL3, SPRED1, SPRED2, SPRED3, SPRING1, SPRN, SPRY1, SPRY2, SPRY3, SPRY4, SPTLC1, SPTLC2, SPTLC3, SPTSSA, SPTSSB, SQLE, SRD5A1, SRD5A2, SRD5A3
- SREBF1, SREBF2, SREK1, SRGAP1, SRGAP2, SRGAP3, SRPRB, SSC4D, SSMEM1, SSPN, SSR1, SSR2, SSR3, SSR4, SSTR1, SSTR2, SSTR3, SSTR4, SSTR5, ST14, ST3GAL1, ST3GAL2, ST3GAL3, ST3GAL4, ST3GAL5, ST3GAL6, ST6GAL1, ST6GAL2, ST6GALNAC1, ST6GALNAC2, ST6GALNAC3, ST6GALNAC4, ST6GALNAC5, ST6GALNAC6, ST7, ST7L, ST8SIA1, ST8SIA2, ST8SIA3, ST8SIA4, ST8SIA5, ST8SIA6, STAB1, STAB2, STARD3, STARD3NL, STBD1, STEAP1, STEAP1B, STEAP2
- STEAP3, STEAP4, STEEP1, STIM1, STIM2, STIMATE, STING1, STK35, STK36, STK40, STMP1, STOM, STOML1, STOML3, STON2, STRA6, STRADB, STRIP1, STRIP2, STRIT1, STS, STT3A, STT3B, STUM, STX10, STX11, STX12, STX16, STX17, STX18, STX19, STX1A, STX1B, STX2, STX3, STX4, STX5, STX6, STX7, STX8, STYK1, STYXL1, STYXL2, SUCNR1, SUCO, SUN1, SUN2, SUN3, SUN5, SURF1
- SURF4, SUSD1, SUSD2, SUSD3, SUSD4, SUSD5, SUSD6, SV2A, SV2B, SV2C, SVOP, SVOPL, SYBU, SYMPK, SYNDIG1, SYNDIG1L, SYNE1, SYNE2, SYNE3, SYNE4, SYNGAP1, SYNGR1, SYNGR2, SYNGR3, SYNGR4, SYNJ1, SYNJ2, SYNJ2BP, SYNPR, SYNRG, SYP, SYPL1, SYPL2, SYS1, SYT1, SYT10, SYT11, SYT12, SYT13, SYT14, SYT15, SYT16, SYT2, SYT3, SYT4, SYT5, SYT6, SYT7, SYT8, SYT9
- SYVN1, TAAR1, TAAR2, TAAR3P, TAAR5, TAAR6, TAAR8, TAAR9, TACR1, TACR2, TACR3, TACSTD2, TAF1B, TAF6L, TAFAZZIN, TANC2, TANGO6, TAOK2, TAP1, TAP2, TAPBP, TAPBPL, TAPT1, TARM1, TAS1R1, TAS1R2, TAS1R3, TAS2R1, TAS2R10, TAS2R13, TAS2R14, TAS2R16, TAS2R19, TAS2R2, TAS2R20, TAS2R3, TAS2R30, TAS2R31, TAS2R33, TAS2R36, TAS2R38, TAS2R39, TAS2R4, TAS2R40, TAS2R41, TAS2R42, TAS2R43, TAS2R45, TAS2R46, TAS2R5
- TAS2R50, TAS2R60, TAS2R7, TAS2R8, TAS2R9, TAX1BP3, TBC1D1, TBC1D10B, TBC1D13, TBC1D14, TBC1D19, TBC1D2, TBC1D20, TBC1D2B, TBC1D32, TBC1D4, TBC1D5, TBC1D7, TBC1D8, TBC1D8B, TBC1D9, TBC1D9B, TBCD, TBCK, TBXA2R, TBXAS1, TC2N, TCF25, TCIRG1, TCP11, TCTA, TCTN2, TCTN3, TDRD15, TDRD9, TDRKH, TECR, TECRL, TECTA, TECTB, TEDDM1, TEFM, TEK, TELO2, TENM1, TENM2, TENM3, TENM4, TENT4A, TENT4B
- TEPSIN, TERT, TEX10, TEX14, TEX2, TEX261, TEX264, TEX28, TEX29, TEX35, TEX38, TEX46, TEX50, TEX51, TFAP2E, TFF3, TFR2, TFRC, TGFA, TGFB3, TGFBR1, TGFBR2, TGFBR3, TGFBR3L, TGOLN2, THAP11, THAP12, THBD, THSD1, THSD4, THSD7A, THSD7B, THY1, TIE1, TIGIT, TIMD4, TIMELESS, TIMM17A, TIMM17B, TIMM21, TIMM22, TIMM23, TIMM23B, TIMM29, TIMM50, TIMMDC1, TLCD1, TLCD2, TLCD3A, TLCD3B
- TLCD4, TLCD5, TLE2, TLNRD1, TLR1, TLR10, TLR2, TLR3, TLR4, TLR5, TLR6, TLR7, TLR8, TLR9, TM2D1, TM2D2, TM2D3, TM4SF1, TM4SF18, TM4SF19, TM4SF20, TM4SF4, TM4SF5, TM6SF1, TM6SF2, TM7SF2, TM7SF3, TM9SF1, TM9SF2, TM9SF3, TM9SF4, TMBIM1, TMBIM4, TMBIM6, TMC1, TMC2, TMC3, TMC4, TMC5, TMC6, TMC7, TMC8, TMCC1, TMCC2, TMCC3, TMCO1, TMCO2, TMCO3, TMCO4, TMCO5A
- TMCO5B, TMCO6, TMDD1, TMED1, TMED10, TMED2, TMED3, TMED4, TMED5, TMED6, TMED7, TMED9, TMEFF1, TMEFF2, TMEM100, TMEM101, TMEM102, TMEM104, TMEM105, TMEM106A, TMEM106B, TMEM106C, TMEM107, TMEM108, TMEM109, TMEM11, TMEM114, TMEM115, TMEM116, TMEM117, TMEM119, TMEM120A, TMEM120B, TMEM121, TMEM121B, TMEM123, TMEM125, TMEM126A, TMEM126B, TMEM127, TMEM128, TMEM129, TMEM130, TMEM131, TMEM131L, TMEM132A, TMEM132B, TMEM132C, TMEM132D, TMEM132E
- TMEM134, TMEM135, TMEM138, TMEM139, TMEM140, TMEM141, TMEM143, TMEM144, TMEM145, TMEM147, TMEM14A, TMEM14B, TMEM14C, TMEM14DP, TMEM14EP, TMEM150A, TMEM150B, TMEM150C, TMEM151A, TMEM151B, TMEM154, TMEM156, TMEM158, TMEM160, TMEM161A, TMEM161B, TMEM163, TMEM164, TMEM165, TMEM167A, TMEM167B, TMEM168, TMEM169, TMEM17, TMEM170A, TMEM170B, TMEM171, TMEM174, TMEM175, TMEM176A, TMEM176B, TMEM177, TMEM178A, TMEM178B, TMEM179, TMEM179B, TMEM18, TMEM181, TMEM182, TMEM183A
- TMEM183BP, TMEM184A, TMEM184B, TMEM184C, TMEM185A, TMEM185B, TMEM186, TMEM187, TMEM19, TMEM190, TMEM191A, TMEM191B, TMEM191C, TMEM192, TMEM196, TMEM198, TMEM200A, TMEM200B, TMEM200C, TMEM201, TMEM202, TMEM203, TMEM204, TMEM205, TMEM207, TMEM208, TMEM209, TMEM210, TMEM212, TMEM213, TMEM214, TMEM215, TMEM216, TMEM217, TMEM217B, TMEM218, TMEM219, TMEM220, TMEM221, TMEM222, TMEM223, TMEM225, TMEM225B, TMEM229A, TMEM229B, TMEM230, TMEM231, TMEM232, TMEM233, TMEM234
- TMEM235, TMEM236, TMEM237, TMEM238, TMEM238L, TMEM239, TMEM240, TMEM241, TMEM242, TMEM243, TMEM244, TMEM245, TMEM247, TMEM248, TMEM249, TMEM25, TMEM250, TMEM252, TMEM253, TMEM254, TMEM255A, TMEM255B, TMEM256, TMEM258, TMEM259, TMEM26, TMEM260, TMEM262, TMEM263, TMEM265, TMEM266, TMEM267, TMEM268, TMEM269, TMEM270, TMEM271, TMEM272, TMEM273, TMEM275, TMEM276, TMEM278, TMEM30A, TMEM30B, TMEM30CP, TMEM31, TMEM33, TMEM35A, TMEM35B, TMEM37, TMEM38A
- TMEM38B, TMEM39A, TMEM39B, TMEM40, TMEM41A, TMEM41B, TMEM42, TMEM43, TMEM44, TMEM45A, TMEM45B, TMEM47, TMEM50A, TMEM50B, TMEM51, TMEM52, TMEM52B, TMEM53, TMEM54, TMEM59, TMEM59L, TMEM60, TMEM61, TMEM62, TMEM63A, TMEM63B, TMEM63C, TMEM64, TMEM65, TMEM67, TMEM68, TMEM69, TMEM70, TMEM71, TMEM72, TMEM74, TMEM74B, TMEM78, TMEM79, TMEM80, TMEM81, TMEM82, TMEM86A, TMEM86B, TMEM87A, TMEM87B, TMEM88, TMEM89, TMEM8B, TMEM9
- TMEM91, TMEM92, TMEM94, TMEM95, TMEM97, TMEM98, TMEM9B, TMIE, TMIGD1, TMIGD2, TMIGD3, TMPO, TMPPE, TMPRSS11A, TMPRSS11B, TMPRSS11D, TMPRSS11E, TMPRSS11F, TMPRSS12, TMPRSS13, TMPRSS15, TMPRSS2, TMPRSS3, TMPRSS4, TMPRSS5, TMPRSS6, TMPRSS7, TMPRSS9, TMT1A, TMTC1, TMTC2, TMTC3, TMTC4, TMUB1, TMUB2, TMX1, TMX2, TMX3, TMX4, TNF, TNFRSF10A, TNFRSF10B, TNFRSF10C, TNFRSF10D, TNFRSF11A, TNFRSF12A, TNFRSF13B, TNFRSF13C, TNFRSF14, TNFRSF17
- TNFRSF18, TNFRSF19, TNFRSF1A, TNFRSF1B, TNFRSF21, TNFRSF25, TNFRSF4, TNFRSF8, TNFRSF9, TNFSF10, TNFSF11, TNFSF12, TNFSF13, TNFSF13B, TNFSF14, TNFSF15, TNFSF18, TNFSF4, TNFSF8, TNFSF9, TNK1, TNMD, TNRC6A, TOM1L1, TOMM20, TOMM20L, TOMM22, TOMM40, TOMM40L, TOMM5, TOMM6, TOMM7, TOMM70, TOMT, TOP1MT, TOP6BL, TOR1A, TOR1AIP1, TOR1AIP2, TOR1B, TOR4A, TP53AIP1, TP53I11, TP53I13, TPBG, TPBGL, TPCN1, TPCN2, TPM3, TPO
- TPRA1, TPSG1, TPST1, TPST2, TPTE, TPTE2, TRA, TRABD, TRABD2A, TRABD2B, TRAC, TRAF3IP3, TRAM1, TRAM1L1, TRAM2, TRARG1, TRAT1, TRB, TRBC1, TRBC2, TRDC, TRDN, TREM1, TREM2, TREML1, TREML2, TREML4, TREX1, TRGC1, TRGC2, TRGV5, TRHDE, TRHR, TRIL, TRIM13, TRIM55, TRIM59, TRIP12, TRIQK, TRNP1, TRO, TRPA1, TRPC1, TRPC3, TRPC4, TRPC4AP, TRPC5, TRPC6, TRPC7, TRPM1
- TRPM2, TRPM3, TRPM4, TRPM5, TRPM6, TRPM7, TRPM8, TRPV1, TRPV2, TRPV3, TRPV4, TRPV5, TRPV6, TRRAP, TSBP1, TSC1, TSC2, TSEN2, TSG101, TSHR, TSLP, TSNARE1, TSPAN1, TSPAN10, TSPAN11, TSPAN12, TSPAN13, TSPAN14, TSPAN15, TSPAN16, TSPAN17, TSPAN18, TSPAN19, TSPAN2, TSPAN3, TSPAN31, TSPAN32, TSPAN33, TSPAN4, TSPAN5, TSPAN6, TSPAN7, TSPAN8, TSPAN9, TSPO, TSPO2, TSR3, TSSK1B, TSSK2, TSSK3
- TSSK4, TSSK6, TTBK2, TTC12, TTC13, TTC14, TTC28, TTC3, TTC39A, TTC39B, TTC39C, TTF2, TTI1, TTLL11, TTMP, TTTY13, TTYH1, TTYH2, TTYH3, TUBGCP6, TUG1, TUNAR, TUSC3, TVP23A, TVP23B, TVP23C, TXNDC11, TXNDC15, TXNDC16, TYR, TYRO3, TYROBP, TYRP1, TYSND1, TYW1, TYW1B, UBA1, UBA2, UBA5, UBA6, UBA7, UBAC2, UBE2J1, UBE2J2, UBE2V1, UBE3A, UBE3C, UBE4A, UBIAD1, UBQLN4
- UBR1, UBR2, UBR3, UBR4, UBXN4, UBXN8, UCHL1, UCHL3, UCP1, UCP2, UCP3, UGCG, UGGT1, UGT1A1, UGT1A10, UGT1A3, UGT1A4, UGT1A5, UGT1A6, UGT1A7, UGT1A8, UGT1A9, UGT2A1, UGT2A2, UGT2A3, UGT2B10, UGT2B11, UGT2B15, UGT2B17, UGT2B28, UGT2B4, UGT2B7, UGT3A1, UGT3A2, UGT8, ULBP1, ULBP2, ULBP3, ULK1, ULK4, UMOD, UMODL1, UNC50, UNC5A, UNC5B, UNC5C, UNC5CL, UNC5D, UNC79, UNC80
- UNC93A, UNC93B1, UPK1A, UPK1B, UPK2, UPK3A, UPK3B, UPK3BL1, UPK3BL2, UPP1, UPP2, UQCC1, UQCC3, UQCC4, UQCC5, UQCC6, UQCR10, UQCR11, UQCRFS1, UQCRFS1P1, UQCRQ, URB1, URB2, URGCP, USE1, USH2A, USO1, USP19, USP30, USP48, USP9X, UST, UTP18, UTP20, UTS2R, UTY, UVRAG, UXS1, UXT, VAC14, VAMP1, VAMP2, VAMP3, VAMP4, VAMP5, VAMP7, VAMP8, VANGL1, VANGL2, VAPA
- VAPB, VASN, VCAM1, VCL, VDAC1, VDAC2, VDAC3, VEGFA, VEZT, VIPR1, VIPR2, VKORC1, VKORC1L1, VLDLR, VMA12, VMA21, VMP1, VN1R1, VN1R17P, VN1R2, VN1R3, VN1R4, VN1R5, VNN1, VNN2, VOPP1, VPS13B, VPS13D, VPS25, VPS33A, VPS33B, VPS35L, VPS50, VRK2, VSIG1, VSIG10, VSIG10L, VSIG10L2, VSIG2, VSIG4, VSIG8, VSIR, VSTM1, VSTM2A, VSTM2B, VSTM4, VSTM5, VTCN1, VTI1A, VTI1B
- WASHC4, WASHC5, WBP1, WBP1L, WDFY3, WDFY4, WDPCP, WDR11, WDR19, WDR25, WDR26, WDR33, WDR35, WDR64, WDR75, WDR81, WDR83OS, WDR87, WDR90, WFDC11, WFDC8, WFDC9, WFS1, WLS, WNK4, WNT16, WNT2B, WNT7A, WNT7B, WSCD1, WSCD2, WWP1, XBP1, XCR1, XG, XK, XKR3, XKR4, XKR5, XKR6, XKR7, XKR8, XKR9, XKRX, XKRY, XPNPEP2, XPO6, XPR1, XRCC2, XXYLT1
- XYLT1, XYLT2, YIF1A, YIF1B, YIPF1, YIPF2, YIPF3, YIPF4, YIPF5, YIPF6, YIPF7, YME1L1, YWHAH-AS1, ZACN, ZAN, ZBED5, ZBP1, ZBTB39, ZBTB48, ZBTB8B, ZDHHC1, ZDHHC11, ZDHHC11B, ZDHHC12, ZDHHC13, ZDHHC14, ZDHHC15, ZDHHC16, ZDHHC17, ZDHHC18, ZDHHC19, ZDHHC2, ZDHHC20, ZDHHC21, ZDHHC22, ZDHHC23, ZDHHC24, ZDHHC3, ZDHHC4, ZDHHC5, ZDHHC6, ZDHHC7, ZDHHC8, ZDHHC9, ZEB1, ZFAND6, ZFPL1, ZFYVE27, ZFYVE28, ZG16B
- ZGPAT, ZMAT1, ZMPSTE24, ZMYM2, ZMYM5, ZMYM6, ZMYND12, ZNF219, ZNF358, ZNF511, ZNF536, ZNF589, ZNF593OS, ZNF618, ZNF672, ZNF853, ZNF862, ZNRF3, ZNRF4, ZP1, ZP2, ZP3, ZP4, ZPBP, ZPLD1, ZSWIM1, ZXDA, ZZEF1